Beta catenin degradation signaling (Mammal) ( Mammalian Wnt signaling pathway Diagram )

Organism: Homo sapiens
Source: INOH (Pathway Commons 12) MI0018850; GO: SCF-dependent proteasomal ubiquitin-dependent protein catabolic process (GO:0031146)

Evidence (PubMed): 15473860

Steps in order:

1. Binding
Equation: APC + Axin + beta-catenin + GSK-3 => Axin:APC:beta-catenin:GSK-3 {form 1}
Takes place in: cytosol
Where:
  APC: any of APC
  Axin: any of AXIN1, AXIN2
  beta-catenin: any of CTNNB1
  GSK-3: any of GSK3B
  Axin:APC:beta-catenin:GSK-3 {form 1} = complex of beta-catenin, GSK-3, APC, Axin
Evidence (PubMed): 9554852, 15473860, 9556553, 9601641
Leads to: step 2

2. Phosphorylation reaction
Equation: beta-catenin => beta-catenin_p {phosphorylated}
Takes place in: cytosol
Catalyst: GSK-3
Where:
  beta-catenin_p: any of CTNNB1
Evidence (PubMed): 8666229, 15473860
Leads to: step 3

3. Ubiquitination
Equation: beta-catenin_p {phosphorylated} => beta-catenin_p_Ub {ubiquitinated, phosphorylated}
Takes place in: cytosol
Catalyst: SCF ubiquitin ligase complex {form 1}
Where:
  beta-catenin_p_Ub: any of CTNNB1
  SCF ubiquitin ligase complex {form 1} = complex of Rbx1 (IMR_0000971), beta-TrCP, Cul1, Skp1
  beta-TrCP: any of BTRC
  Cul1: any of CUL1
  Skp1: any of SKP1
Evidence (PubMed): 10228155, 15473860, 10072378
Leads to: step 4

4. Proteasome degradation
Equation: beta-catenin_p_Ub {ubiquitinated, phosphorylated} => (degraded)
Takes place in: cytosol
Catalyst: 26S proteasome
Evidence (PubMed): 15473860

Members (9): APC, AXIN1, AXIN2, BTRC, CTNNB1, CUL1, GSK3B, IMR_0000971, SKP1